MNXR122145: RXN-8106.c

Reaction: methanophenazine (MNXM1933) + a reduced factor 420 (MNXM5291) = dihydromethanophenazine (MNXM2014) + an oxidized factor 420 (MNXM737667)
Not balanced or not checked.
Compounds:
- methanophenazine (MNXM1933; chebi:29118), C37H50N2O, charge 0, SMILES CC(C)=CCC/C(C)=C/CC/C(C)=C/CC/C(C)=C/CCC(C)CCOC1=CC2=NC3=CC=CC=C3N=C2C=C1
- a reduced factor 420 (MNXM5291; metacycM:Reduced-Factor-F420), C19H22N3O11P*, charge -1, SMILES [*]C(=O)[C@H](C)OP(=O)([O-])OC[C@@H](O)[C@@H](O)[C@@H](O)CN1C2=CC(O)=CC=C2CC2=C1NC(=O)NC2=O
- dihydromethanophenazine (MNXM2014; chebi:50375), C37H52N2O, charge 0, SMILES CC(C)=CCC/C(C)=C/CC/C(C)=C/CC/C(C)=C/CCC(C)CCOC1=CC2=C(C=C1)NC1=CC=CC=C1N2
- an oxidized factor 420 (MNXM737667; metacycM:Oxidized-Factor-F420), C19H20N3O11P*, charge -1, SMILES [*]C(=O)[C@H](C)OP(=O)([O-])OC[C@@H](O)[C@@H](O)[C@@H](O)CN1C2=CC(O)=CC=C2C=C2C(=O)NC(=O)N=C21
EC numbers: 1.5.98.3 (coenzyme F420:methanophenazine dehydrogenase)

The same reaction in each source database:
- MetaCyc RXN-8106: a reduced factor 420 + methanophenazine => an oxidized factor 420 + dihydromethanophenazine
- ModelSEED rxn24614 (RXN-8106.c): Methanophenazine + Reduced-Factor-F420 = H+ + Dihydromethanophenazine + Oxidized-Factor-F420
